pyrimidine deoxyribonucleotides de novo biosynthesis I

Organism: Arabidopsis thaliana
Source: AraCyc PMN 17

Identifier: PWY-7184
Pathway class: Metabolic Clusters; Pyrimidine Deoxyribonucleotide De Novo Biosynthesis
Part of: superpathway of pyrimidine deoxyribonucleotides de novo biosynthesis
Linked pathways: dTMP -> pyrimidine deoxyribonucleosides salvage; dUMP -> pyrimidine deoxyribonucleosides salvage
References: PMID 16669783

Summary:
Supporting evidence for this pathway in Arabidopsis thaliana col: This pathway is on the list of Common Viridiplantae Pathways (CVP) generated for the COMET project, which includes pathways that are thought to be present in all or most Viridiplantae species including algae. All UPP pathways are automatically imported into databases regardless of Pathologic predictions. Summary from MetaCyc: General Background Pyrimidine and purine nucleoside triphosphates are the activated precursors of DNA and RNA. The pyrimidine deoxyribonucleoside triphosphates dCTP and dTTP are incorporated into DNA while the ribonucleoside triphosphates CTP and UTP are incorporated into RNA. In addition, their diphosphates form activated derivatives of other molecules, such as UDP-α-D-glucose, CMP-3-deoxy-β-D-manno-octulosonate and dTDP-α-D-fucopyranose, for use in biosynthesis of polysaccharides, glycoproteins and phospholipids [PMID 9576794, 12369616, 16024685, 16669783]. In addition to de novo biosynthesis, salvage pathways reutilize exogenous free bases and nucleosides and some of the resulting pyrimidine nucleotides can enter the de novo biosynthesis pathways (see pyrimidine ribonucleosides salvage I, pyrimidine nucleobases salvage I and pyrimidine deoxyribonucleosides salvage). The de novo biosynthetic pathways consume relatively large amounts of high energy phosphate and reducing power, and thus organisms prefer to use salvage pathways when possible. However, the de novo biosynthetic pathways are necessary when exogenous precursors are limiting. In order to conserve resources, the de novo pathways are regulated both by allosteric enzymes and at the gene expression level. These essential, evolutionarily conserved biosynthetic and salvage pathways are found in both prokaryotes and eukaryotes. About This Pathway The pathway shown here illustrates the most common route in which pyrimidine ribonucleotides (CDP and UDP) are converted to their corresponding deoxyribonucleotides, and the DNA-specific thymine deoxyribonucleoside triphosphate dTTP is formed. It is found in archaea, bacteria, fungi, plants and animals. The pathway also includes EC 3.6.1.15, which is found in eukaryotes and some bacteria. However, many bacterial species lack this enzyme and form CDP in other routes. Deoxyribonucleotides are synthesized by reduction of ribonucleotides at the C2' position, which in this pathway is catalyzed by the rate-limiting enzyme EC 1.17.4.1, ribonucleoside-diphosphate reductase. Since this enzyme, which plays a central role in DNA replication and repair, can only perform the reduction of nucleoside-diphosphates, the conversion of the product of de novo biosynthesis, UMP, to a deoxyuridine form requires phosphorylation to UDP followed by reduction to dUDP. Likewise, reduction of the first cytidine-nucleotide that is formed de novo, CTP, to a deoxycytidine form requires dephosphorylation to CDP followed by reduction to dCDP. Formation of the DNA-specific end product dTTP requires reductive methylation of dUMP to dTMP by 5,10-methylenetetrahydropteroyl mono-L-glutamate catalyzed by thymidylate synthase, EC 2.1.1.45 (some organisms have an alternative enzyme, as described in pyrimidine deoxyribonucleotides de novo biosynthesis III). The enzyme only accepts the mono-phosphorylated form dUMP. Thus, the first deoxyuridine nucleotide that is formed, dUDP, needs to be converted to the monophosphate form before it can be reduced/methylated. This is achieved in two steps - phosphorylation to dUTP, followed by the removal of a diphosphate group, resulting in dUMP. Once dTMP is formed, two phosphorylations follow to form dTTP. The first step is catalyzed by the highly specific thymidylate kinase, while the second step is catalyzed by the broad substrate range enzyme nucleoside diphosphate kinase. In organisms that contain the enzyme dCTP deaminase (EC 3.5.4.13"), a second route forms dUMP from dCDP (see pyrimidine deoxyribonucleotides de novo biosynthesis II).

Reactions in order:
1. UDP + a reduced thioredoxin => dUDP + an oxidized thioredoxin + H2O (EC 1.17.4.1; UDPREDUCT-RXN)
   enzyme: ribonucleoside-diphosphate reductase, encoded by AT5G40942.1
   enzyme: UDP reductase, encoded by AT3G23580.1
2. ATP + dUDP => ADP + dUTP (EC 2.7.4.6; DUDPKIN-RXN)
   enzyme: dUDP kinase, encoded by AT4G09320.1
3. dUTP + H2O => H+ + dUMP + pyrophosphate (EC 3.6.1.23, 3.6.1.9; DUTP-PYROP-RXN)
   no enzyme is linked to this step in the database
4. a 5,10-methylenetetrahydrofolate + dUMP => dTMP + a 7,8-dihydrofolate (EC 2.1.1.45; THYMIDYLATESYN-RXN)
   enzyme: thymidylate synthase, encoded by AT4G34570, AT2G21550, AT2G16370
5. ATP + dTMP => ADP + dTDP (EC 2.7.4.12, 2.7.4.13, 2.7.4.9; DTMPKI-RXN)
   enzyme: thymidylate kinase, encoded by AT5G59440; evidence: PMID 18036198. Note: The TMPK gene of Arabidopsis thaliana (initially named ZEU1) encodes a thymidylate kinase, an enzyme that synthesizes dTDP, the immediate precursor for the DNA building block dTTP. Disruption of the gene by a T-DNA insertion resulted in early seed abortion, at the zygote stage. Expression of the gene in the mutant was able to rescue the phenotype [PMID 18036198]. Transcription of the gene is activated during the G1/S-phase transition of the cell cycle. The single TMPK gene is capable of producing two proteins by alternative splicing; the longer isoform is targeted to the mitochondria, and the shorter to the cytosol [PMID 18036198]. Similar N-terminal extensions of the longer isoform are also found in TMPK ESTs of maize and of white spruce, indicating that alternative splicing of TMPK maybe common in plants.
6. ATP + dTDP => ADP + dTTP (EC 2.7.4.6; DTDPKIN-RXN)
   enzyme: dTDP kinase, encoded by AT4G09320.1
7. H2O + CTP => H+ + phosphate + CDP (EC 3.6.1.15; RXN-12195)
   no enzyme is linked to this step in the database
8. CDP + a reduced thioredoxin => dCDP + an oxidized thioredoxin + H2O (EC 1.17.4.1; CDPREDUCT-RXN)
   enzyme: ribonucleoside-diphosphate reductase, encoded by AT5G40942.1
   enzyme: CDP reductase, encoded by AT3G23580.1
9. ATP + dCDP => ADP + dCTP (EC 2.7.4.6; DCDPKIN-RXN)
   enzyme: dCDP kinase, encoded by AT4G09320.1

Genes (27): RNR2B, RNR2A, NDPK1, THY-2, AT2G21550, THY-1, ZEU1, AT4G29700, AT4G29690, AT4G29680, AT4G29710, AT2G22530, DUT1, AT4G23900, AT1G17410, AT4G23895, NDPK3, NDPK2, RNR1, APY1, AT5G66005, APY2, AT2G02970, AT1G14250, AT4G19180, AT1G14230, AT1G14240
